Organism: Pongo abelii (Sumatran orangutan) (Pongo pygmaeus abelii)

Sub-pathway: NAD(+) from nicotinamide D-ribonucleotide
Step 1 of 1: Nicotinamide/nicotinic acid mononucleotide adenylyltransferase 2, gene NMNAT2, UniProt Q5RBL5, EC 2.7.7.1, 2.7.7.18
  beta-nicotinamide D-ribonucleotide + ATP + H(+) <=> diphosphate + NAD(+) [RHEA:21360]
  nicotinate beta-D-ribonucleotide + ATP + H(+) <=> deamido-NAD(+) + diphosphate [RHEA:22860]
  Cofactors: Mg(2+)
  Regulation: Inhibited by P1-(adenosine-5')-P3-(nicotinamide-riboside-5')-triphosphate (Np3AD) and P1-(adenosine-5')-P4-(nicotinamide-riboside-5')-tetraphosphate (Np4AD).
  Location: Golgi apparatus membrane; Lipid-anchor. Cytoplasmic vesicle membrane; Lipid-anchor. Cytoplasm. Cell projection, axon
  Evidence for the pathway: by similarity

Sub-pathway: deamido-NAD(+) from nicotinate D-ribonucleotide
Step 1 of 1: Nicotinamide/nicotinic acid mononucleotide adenylyltransferase 2, gene NMNAT2, UniProt Q5RBL5, EC 2.7.7.1, 2.7.7.18
  beta-nicotinamide D-ribonucleotide + ATP + H(+) <=> diphosphate + NAD(+) [RHEA:21360]
  nicotinate beta-D-ribonucleotide + ATP + H(+) <=> deamido-NAD(+) + diphosphate [RHEA:22860]
  Cofactors: Mg(2+)
  Regulation: Inhibited by P1-(adenosine-5')-P3-(nicotinamide-riboside-5')-triphosphate (Np3AD) and P1-(adenosine-5')-P4-(nicotinamide-riboside-5')-tetraphosphate (Np4AD).
  Location: Golgi apparatus membrane; Lipid-anchor. Cytoplasmic vesicle membrane; Lipid-anchor. Cytoplasm. Cell projection, axon
  Evidence for the pathway: by similarity

Pathway: NAD(+) biosynthesis (cofactor biosynthesis) in Pongo abelii (Sumatran orangutan) (Pongo pygmaeus abelii).
